SNRNP35: pathway-derived functional interactions
Reactome functional interaction network. Organism: Homo sapiens.

- SNRNP35 is functionally linked, without direction, to [same complex, shared input] DDX23, DDX42, EFTUD2, GTF2F1, GTF2F2, NCBP1, NCBP2, POLR2A, POLR2B, POLR2C, POLR2D, POLR2E, POLR2F, POLR2G, POLR2H, POLR2I, POLR2J, POLR2K, POLR2L, PRPF6, PRPF8, RNPC3, SF3B1, SF3B2, SF3B3, SF3B4, SF3B5, SF3B6, SNRNP200, SNRNP40, SNRPB, SNRPD1, SNRPD2, SNRPD3, SNRPE, SNRPF, SNRPG, SRSF1, SRSF2, SRSF6, SRSF7, TXNL4A, ZCRB1, ZMAT5, ZRSR2.
- SNRNP35 is functionally linked, without direction, to [same complex] PDCD7, SNRNP25, SNRNP48, YBX1.